Compound: Methidathion
KEGG compound C14431

## Properties
- Formula: C6H11N2O4PS3
- Exact mass: 301.9619
- Mol weight: 302.34

## Classification
- Pesticides > Pesticides > Insecticides > Organophosphorus insecticides

## Cross-references
- CAS: 950-37-8
- PubChem: 17395431
- ChEBI: 34837
- NIKKAJI: J1.752C
